Organism: Homo sapiens
Source: DIANA-TarBase

Experimentally supported targets (68):
RNF213, MACF1, SIPA1L1, FOSL2, ZBTB44, KIF13A, SPON1, ROBO1, USP44, HYOU1, KDM5A, ACBD5, MORF4L1, SIPA1L2, PPL, MAP1B, SEC24C, ANKHD1-EIF4EBP3, RXRB, DDHD1, ARID1A, BTG2, EI24, NEDD4L, PPP1R14B,
SMURF2, XPO1, TNIP1, TRIM44, RBM6, DUSP16, MAPKBP1, SSTR2, CHD9, LRP5, WDFY1, TNFRSF21, DDX6, KMT2A, NCALD, SMARCD1, SEPTIN11, STAG2, ZNF608, CZIB, USP9X, EPRS1, PCDHB4, PIAS3, VLDLR,
UBFD1, SMAD7, NT5DC1, DOCK1, EGR1, HECTD1, FGFR1, NSRP1, ELK4, AP1S3, WDR74, ABCA2, CHD5, PCDHAC2, ZNF507, H4C16, CDK5R1, IQCN

microRNA: hsa-miR-2355-3p
